Glycerophospholipid Metabolism in Escherichia coli BW2952 (part 2 of 2)
Subsystem of iBWG_1329, a genome-scale metabolic model of Escherichia coli BW2952. It holds 246 reactions and 24 genes.

124. 2-acyl-glycerophospho-ethanolamine acyltransferase (n-C18:1)
   2-Acyl-sn-glycero-3-phosphoethanolamine (n-C18:1) + ATP + Octadecenoate (n-C18:1) → AMP + Phosphatidylethanolamine (dioctadec-11-enoyl, n-C18:1) + Diphosphate  (cytosol)
   Genes: BWG_RS14210

125. 2-acyl-glycerophospho-glycerol acyltransferase (n-C18:1)
   2-Acyl-sn-glycero-3-phosphoglycerol (n-C18:1) + ATP + Octadecenoate (n-C18:1) → AMP + Phosphatidylglycerol (dioctadec-11-enoyl, n-C18:1) + Diphosphate  (cytosol)
   Genes: BWG_RS14210

126. Aldose reductase (acetol)
   Acetol cytosol + H+ + NADH → (R)-Propane-1,2-diol + NAD+  (cytosol)
   Genes: gldA [BWG_RS19965]

127. Glycerophosphodiester phosphodiesterase (Glycerophosphocholine), EC 3.1.4.46, 3.1.4.2
   Sn-Glycero-3-phosphocholine + H2O → Choline + Glycerol 3-phosphate + H+  (cytosol)
   Genes: BWG_RS17315

128. Glycerophosphodiester phosphodiesterase (Glycerophosphoserine), EC 3.1.4.46
   Glycerophosphoserine + H2O → Glycerol 3-phosphate + H+ + L-Serine  (cytosol)
   Genes: BWG_RS17315

129. Glycerophosphodiester phosphodiesterase (Glycerophosphoinositol), EC 3.1.4.44
   Sn-Glycero-3-phospho-1-inositol + H2O → Glycerol 3-phosphate + H+ + Myo-Inositol  (cytosol)
   Genes: BWG_RS17315

130. Glycerophosphodiester phosphodiesterase (Glycerophosphocholine), EC 3.1.4.46, 3.1.4.2
   Sn-Glycero-3-phosphocholine + H2O → Choline + Glycerol 3-phosphate + H+  (periplasm)
   Genes: BWG_RS11130

131. Glycerophosphodiester phosphodiesterase (Glycerophosphoserine), EC 3.1.4.46
   Glycerophosphoserine + H2O → Glycerol 3-phosphate + H+ + L-Serine  (periplasm)
   Genes: BWG_RS11130

132. Glycerophosphodiester phosphodiesterase (Glycerophosphoinositol), EC 3.1.4.44
   Sn-Glycero-3-phospho-1-inositol + H2O → Glycerol 3-phosphate + H+ + Myo-Inositol  (periplasm)
   Genes: BWG_RS11130

133. Lysophospholipase L2 (2-acylglycerophosphotidate, n-C12:0), EC 3.1.1.5
   2-dodecanoyl-sn-glycerol 3-phosphate + H2O → Dodecanoate (n-C12:0) + Glycerol 3-phosphate + 2 H+  (cytosol)
   Genes: BWG_RS19340

134. Lysophospholipase L2 (2-acylglycerophosphotidate, n-C14:0), EC 3.1.1.5
   2-tetradecanoyl-sn-glycerol 3-phosphate + H2O → Glycerol 3-phosphate + 2 H+ + Tetradecanoate (n-C14:0)  (cytosol)
   Genes: BWG_RS19340

135. Lysophospholipase L2 (2-acylglycerophosphotidate, n-C14:1), EC 3.1.1.5
   2-tetradec-7-enoyl-sn-glycerol 3-phosphate + H2O → Glycerol 3-phosphate + 2 H+ + Tetradecenoate (n-C14:1)  (cytosol)
   Genes: BWG_RS19340

136. Lysophospholipase L2 (2-acylglycerophosphotidate, n-C16:0), EC 3.1.1.5
   2-hexadecanoyl-sn-glycerol 3-phosphate + H2O → Glycerol 3-phosphate + 2 H+ + Hexadecanoate (n-C16:0)  (cytosol)
   Genes: BWG_RS19340

137. Lysophospholipase L2 (2-acylglycerophosphotidate, n-C16:1)
   2-hexadec-9-enoyl-sn-glycerol 3-phosphate + H2O → Glycerol 3-phosphate + 2 H+ + Hexadecenoate (n-C16:1)  (cytosol)
   Genes: BWG_RS19340

138. Lysophospholipase L2 (2-acylglycerophosphotidate, n-C18:0), EC 3.1.1.5
   2-octadecanoyl-sn-glycerol 3-phosphate + H2O → Glycerol 3-phosphate + 2 H+ + Octadecanoate (n-C18:0)  (cytosol)
   Genes: BWG_RS19340

139. Lysophospholipase L2 (2-acylglycerophosphotidate, n-C18:1)
   2-octadec-11-enoyl-sn-glycerol 3-phosphate + H2O → Glycerol 3-phosphate + 2 H+ + Octadecenoate (n-C18:1)  (cytosol)
   Genes: BWG_RS19340

140. Phosphatidylglycerol phosphate phosphatase (periplasm, n-C16:0), EC 3.1.3.27
   H2O + Phosphatidylglycerophosphate (dihexadecanoyl, n-C16:0) → Phosphatidylglycerol (dihexadecanoyl, n-C16:0) + Phosphate  (periplasm)
   Genes: BWG_RS01695 or BWG_RS06135

141. Cardiolipin synthase (periplasmic, n-C16:0)
   2 Phosphatidylglycerol (dihexadecanoyl, n-C16:0) ⇌ Cardiolipin (tetrahexadecanoyl, n-C16:0) + Glycerol  (periplasm)
   Genes: BWG_RS03635 or BWG_RS05960

142. Cardiolipin hydrolase (periplasm, n-C16:0)
   Cardiolipin (tetrahexadecanoyl, n-C16:0) + H2O → H+ + 1,2-dihexadecanoyl-sn-glycerol 3-phosphate + Phosphatidylglycerol (dihexadecanoyl, n-C16:0)  (periplasm)

143. Phospholipase A2 (phosphatidate, n-C16:0) (periplasm), EC 3.1.1.4
   H2O + 1,2-dihexadecanoyl-sn-glycerol 3-phosphate → 1-hexadecanoyl-sn-glycerol 3-phosphate + H+ + Hexadecanoate (n-C16:0)  (periplasm)
   Genes: BWG_RS19320

144. Lysophospholipase L1 (2-acylglycerophosphotidate, n-C16:0) (periplasm), EC 3.1.1.5
   1-hexadecanoyl-sn-glycerol 3-phosphate + H2O → Glycerol 3-phosphate + H+ + Hexadecanoate (n-C16:0)  (periplasm)
   Genes: BWG_RS02080

145. Phospholipase A1 (phosphatidate, n-C16:0) (periplasm), EC 3.1.1.32
   H2O + 1,2-dihexadecanoyl-sn-glycerol 3-phosphate → 2-hexadecanoyl-sn-glycerol 3-phosphate + Hexadecanoate (n-C16:0)  (periplasm)
   Genes: BWG_RS19320

146. Phosphatidate phosphatase (periplasmic, n-C16:0), EC 3.1.3.4
   H2O + 1,2-dihexadecanoyl-sn-glycerol 3-phosphate → 1,2-Diacyl-sn-glycerol (dihexadecanoyl, n-C16:0) + Phosphate  (periplasm)
   Genes: BWG_RS06135

147. Phospholipase A1 (phosphatidylglycerol, n-C16:0) (periplasm)
   H2O + Phosphatidylglycerol (dihexadecanoyl, n-C16:0) → 2-Acyl-sn-glycero-3-phosphoglycerol (n-C16:0) + H+ + Hexadecanoate (n-C16:0)  (periplasm)
   Genes: BWG_RS19320

148. Phospholipase A2 (phosphatidylglycerol, n-C16:0) (periplasm)
   H2O + Phosphatidylglycerol (dihexadecanoyl, n-C16:0) → 1-Acyl-sn-glycero-3-phosphoglycerol (n-C16:0) + H+ + Hexadecanoate (n-C16:0)  (periplasm)
   Genes: BWG_RS19320

149. Lysophospholipase L1 (2-acylglycerophosphoglycerol, n-C16:0) (periplasm)
   1-Acyl-sn-glycero-3-phosphoglycerol (n-C16:0) + H2O → Glycerophosphoglycerol + H+ + Hexadecanoate (n-C16:0)  (periplasm)
   Genes: BWG_RS02080

150. Glycerophosphodiester phosphodiesterase (Glycerophosphoglycerol), EC 3.1.4.46
   Glycerophosphoglycerol + H2O → Glycerol 3-phosphate + Glycerol + H+  (periplasm)
   Genes: BWG_RS11130

151. Cardiolipin synthase (periplasmic, n-C12:0)
   2 Phosphatidylglycerol (didodecanoyl, n-C12:0) ⇌ Cardiolipin (tetradodecanoyl, n-C12:0) + Glycerol  (periplasm)
   Genes: BWG_RS03635 or BWG_RS05960

152. Cardiolipin hydrolase (periplasm, n-C12:0)
   Cardiolipin (tetradodecanoyl, n-C12:0) + H2O → H+ + 1,2-didodecanoyl-sn-glycerol 3-phosphate + Phosphatidylglycerol (didodecanoyl, n-C12:0)  (periplasm)

153. Phosphatidate phosphatase (periplasmic, n-C12:0)
   H2O + 1,2-didodecanoyl-sn-glycerol 3-phosphate → 1,2-Diacyl-sn-glycerol (didodecanoyl, n-C12:0) + Phosphate  (periplasm)
   Genes: BWG_RS06135

154. Phospholipase A2 (phosphatidate, n-C12:0) (periplasm), EC 3.1.1.4
   H2O + 1,2-didodecanoyl-sn-glycerol 3-phosphate → 1-dodecanoyl-sn-glycerol 3-phosphate + Dodecanoate (n-C12:0) + H+  (periplasm)
   Genes: BWG_RS19320

155. Lysophospholipase L1 (2-acylglycerophosphotidate, n-C12:0) (periplasm), EC 3.1.1.5
   1-dodecanoyl-sn-glycerol 3-phosphate + H2O → Dodecanoate (n-C12:0) + Glycerol 3-phosphate + H+  (periplasm)
   Genes: BWG_RS02080

156. Phospholipase A1 (phosphatidate, n-C12:0) (periplasm), EC 3.1.1.32
   H2O + 1,2-didodecanoyl-sn-glycerol 3-phosphate → 2-dodecanoyl-sn-glycerol 3-phosphate + Dodecanoate (n-C12:0)  (periplasm)
   Genes: BWG_RS19320

157. Phospholipase A1 (phosphatidylglycerol, n-C12:0) (periplasm)
   H2O + Phosphatidylglycerol (didodecanoyl, n-C12:0) → 2-Acyl-sn-glycero-3-phosphoglycerol (n-C12:0) + Dodecanoate (n-C12:0) + H+  (periplasm)
   Genes: BWG_RS19320

158. Phospholipase A2 (phosphatidylglycerol, n-C12:0) (periplasm)
   H2O + Phosphatidylglycerol (didodecanoyl, n-C12:0) → 1-Acyl-sn-glycero-3-phosphoglycerol (n-C12:0) + Dodecanoate (n-C12:0) + H+  (periplasm)
   Genes: BWG_RS19320

159. Lysophospholipase L1 (2-acylglycerophosphoglycerol, n-C12:0) (periplasm)
   1-Acyl-sn-glycero-3-phosphoglycerol (n-C12:0) + H2O → Dodecanoate (n-C12:0) + Glycerophosphoglycerol + H+  (periplasm)
   Genes: BWG_RS02080

160. Cardiolipin synthase (periplasmic, n-C14:0)
   2 Phosphatidylglycerol (ditetradecanoyl, n-C14:0) ⇌ Cardiolipin (tetratetradecanoyl, n-C14:0) + Glycerol  (periplasm)
   Genes: BWG_RS05960 or BWG_RS03635

161. Cardiolipin hydrolase (periplasm, n-C14:0)
   Cardiolipin (tetratetradecanoyl, n-C14:0) + H2O → H+ + 1,2-ditetradecanoyl-sn-glycerol 3-phosphate + Phosphatidylglycerol (ditetradecanoyl, n-C14:0)  (periplasm)

162. Phosphatidate phosphatase (periplasmic, n-C14:0)
   H2O + 1,2-ditetradecanoyl-sn-glycerol 3-phosphate → 1,2-Diacyl-sn-glycerol (ditetradecanoyl, n-C14:0) + Phosphate  (periplasm)
   Genes: BWG_RS06135

163. Phospholipase A2 (phosphatidate, n-C14:0) (periplasm), EC 3.1.1.4
   H2O + 1,2-ditetradecanoyl-sn-glycerol 3-phosphate → 1-tetradecanoyl-sn-glycerol 3-phosphate + H+ + Tetradecanoate (n-C14:0)  (periplasm)
   Genes: BWG_RS19320

164. Lysophospholipase L1 (2-acylglycerophosphotidate, n-C14:0) (periplasm), EC 3.1.1.5
   1-tetradecanoyl-sn-glycerol 3-phosphate + H2O → Glycerol 3-phosphate + H+ + Tetradecanoate (n-C14:0)  (periplasm)
   Genes: BWG_RS02080

165. Phospholipase A1 (phosphatidate, n-C14:0) (periplasm), EC 3.1.1.32
   H2O + 1,2-ditetradecanoyl-sn-glycerol 3-phosphate → 2-tetradecanoyl-sn-glycerol 3-phosphate + Tetradecanoate (n-C14:0)  (periplasm)
   Genes: BWG_RS19320

166. Phospholipase A1 (phosphatidylglycerol, n-C14:0) (periplasm)
   H2O + Phosphatidylglycerol (ditetradecanoyl, n-C14:0) → 2-Acyl-sn-glycero-3-phosphoglycerol (n-C14:0) + H+ + Tetradecanoate (n-C14:0)  (periplasm)
   Genes: BWG_RS19320

167. Phospholipase A2 (phosphatidylglycerol, n-C14:0) (periplasm)
   H2O + Phosphatidylglycerol (ditetradecanoyl, n-C14:0) → 1-Acyl-sn-glycero-3-phosphoglycerol (n-C14:0) + H+ + Tetradecanoate (n-C14:0)  (periplasm)
   Genes: BWG_RS19320

168. Lysophospholipase L1 (2-acylglycerophosphoglycerol, n-C14:0) (periplasm)
   1-Acyl-sn-glycero-3-phosphoglycerol (n-C14:0) + H2O → Glycerophosphoglycerol + H+ + Tetradecanoate (n-C14:0)  (periplasm)
   Genes: BWG_RS02080

169. Cardiolipin synthase (periplasmic, n-C14:1)
   2 Phosphatidylglycerol (ditetradec-7-enoyl, n-C14:1) ⇌ Cardiolipin (tetratetradec-7-enoyl, n-C14:1) + Glycerol  (periplasm)
   Genes: BWG_RS03635 or BWG_RS05960

170. Cardiolipin hydrolase (periplasm, n-C14:1)
   Cardiolipin (tetratetradec-7-enoyl, n-C14:1) + H2O → H+ + 1,2-ditetradec-7-enoyl-sn-glycerol 3-phosphate + Phosphatidylglycerol (ditetradec-7-enoyl, n-C14:1)  (periplasm)

171. Phospholipase A2 (phosphatidate, n-C14:1) (periplasm), EC 3.1.1.4
   H2O + 1,2-ditetradec-7-enoyl-sn-glycerol 3-phosphate → 1-tetradec-7-enoyl-sn-glycerol 3-phosphate + H+ + Tetradecenoate (n-C14:1)  (periplasm)
   Genes: BWG_RS19320

172. Lysophospholipase L1 (2-acylglycerophosphotidate, n-C14:1) (periplasm), EC 3.1.1.5
   1-tetradec-7-enoyl-sn-glycerol 3-phosphate + H2O → Glycerol 3-phosphate + H+ + Tetradecenoate (n-C14:1)  (periplasm)
   Genes: BWG_RS02080

173. Phospholipase A1 (phosphatidate, n-C14:1) (periplasm), EC 3.1.1.32
   H2O + 1,2-ditetradec-7-enoyl-sn-glycerol 3-phosphate → 2-tetradec-7-enoyl-sn-glycerol 3-phosphate + Tetradecenoate (n-C14:1)  (periplasm)
   Genes: BWG_RS19320

174. Phosphatidate phosphatase (periplasmic, n-C14:1)
   H2O + 1,2-ditetradec-7-enoyl-sn-glycerol 3-phosphate → 1,2-Diacyl-sn-glycerol (ditetradec-7-enoyl, n-C14:1) + Phosphate  (periplasm)
   Genes: BWG_RS06135

175. Phospholipase A1 (phosphatidylglycerol, n-C14:1) (periplasm)
   H2O + Phosphatidylglycerol (ditetradec-7-enoyl, n-C14:1) → 2-Acyl-sn-glycero-3-phosphoglycerol (n-C14:1) + H+ + Tetradecenoate (n-C14:1)  (periplasm)
   Genes: BWG_RS19320

176. Phospholipase A2 (phosphatidylglycerol, n-C14:1) (periplasm)
   H2O + Phosphatidylglycerol (ditetradec-7-enoyl, n-C14:1) → 1-Acyl-sn-glycero-3-phosphoglycerol (n-C14:1) + H+ + Tetradecenoate (n-C14:1)  (periplasm)
   Genes: BWG_RS19320

177. Lysophospholipase L1 (2-acylglycerophosphoglycerol, n-C14:1) (periplasm)
   1-Acyl-sn-glycero-3-phosphoglycerol (n-C14:1) + H2O → Glycerophosphoglycerol + H+ + Tetradecenoate (n-C14:1)  (periplasm)
   Genes: BWG_RS02080

178. Cardiolipin synthase (periplasmic, n-C16:1)
   2 Phosphatidylglycerol (dihexadec-9-enoyl, n-C16:1) ⇌ Cardiolipin (tetrahexadec-9-enoyl, n-C16:1) + Glycerol  (periplasm)
   Genes: BWG_RS05960 or BWG_RS03635

179. Cardiolipin hydrolase (periplasm, n-C16:1)
   Cardiolipin (tetrahexadec-9-enoyl, n-C16:1) + H2O → H+ + 1,2-dihexadec-9-enoyl-sn-glycerol 3-phosphate + Phosphatidylglycerol (dihexadec-9-enoyl, n-C16:1)  (periplasm)

180. Phospholipase A2 (phosphatidate, n-C16:1) (periplasm)
   H2O + 1,2-dihexadec-9-enoyl-sn-glycerol 3-phosphate → 1-hexadec-9-enoyl-sn-glycerol 3-phosphate + H+ + Hexadecenoate (n-C16:1)  (periplasm)
   Genes: BWG_RS19320

181. Lysophospholipase L1 (2-acylglycerophosphotidate, n-C16:1) (periplasm)
   1-hexadec-9-enoyl-sn-glycerol 3-phosphate + H2O → Glycerol 3-phosphate + H+ + Hexadecenoate (n-C16:1)  (periplasm)
   Genes: BWG_RS02080

182. Phospholipase A1 (phosphatidate, n-C16:1) (periplasm)
   H2O + 1,2-dihexadec-9-enoyl-sn-glycerol 3-phosphate → 2-hexadec-9-enoyl-sn-glycerol 3-phosphate + Hexadecenoate (n-C16:1)  (periplasm)
   Genes: BWG_RS19320

183. Phosphatidate phosphatase (periplasmic, n-C16:1)
   H2O + 1,2-dihexadec-9-enoyl-sn-glycerol 3-phosphate → 1,2-Diacyl-sn-glycerol (dihexadec-9-enoyl, n-C16:1) + Phosphate  (periplasm)
   Genes: BWG_RS06135

184. Phospholipase A1 (phosphatidylglycerol, n-C16:1) (periplasm)
   H2O + Phosphatidylglycerol (dihexadec-9-enoyl, n-C16:1) → 2-Acyl-sn-glycero-3-phosphoglycerol (n-C16:1) + H+ + Hexadecenoate (n-C16:1)  (periplasm)
   Genes: BWG_RS19320

185. Phospholipase A2 (phosphatidylglycerol, n-C16:1) (periplasm)
   H2O + Phosphatidylglycerol (dihexadec-9-enoyl, n-C16:1) → 1-Acyl-sn-glycero-3-phosphoglycerol (n-C16:1) + H+ + Hexadecenoate (n-C16:1)  (periplasm)
   Genes: BWG_RS19320

186. Lysophospholipase L1 (2-acylglycerophosphoglycerol, n-C16:1) (periplasm)
   1-Acyl-sn-glycero-3-phosphoglycerol (n-C16:1) + H2O → Glycerophosphoglycerol + H+ + Hexadecenoate (n-C16:1)  (periplasm)
   Genes: BWG_RS02080

187. Cardiolipin synthase (periplasmic, n-C18:0)
   2 Phosphatidylglycerol (dioctadecanoyl, n-C18:0) ⇌ Cardiolipin (tetraoctadecanoyl, n-C18:0) + Glycerol  (periplasm)
   Genes: BWG_RS03635 or BWG_RS05960

188. Cardiolipin hydrolase (periplasm, n-C18:0)
   Cardiolipin (tetraoctadecanoyl, n-C18:0) + H2O → H+ + 1,2-dioctadecanoyl-sn-glycerol 3-phosphate + Phosphatidylglycerol (dioctadecanoyl, n-C18:0)  (periplasm)

189. Phospholipase A1 (phosphatidate, n-C18:0) (periplasm), EC 3.1.1.32
   H2O + 1,2-dioctadecanoyl-sn-glycerol 3-phosphate → 2-octadecanoyl-sn-glycerol 3-phosphate + Octadecanoate (n-C18:0)  (periplasm)
   Genes: BWG_RS19320

190. Phospholipase A2 (phosphatidate, n-C18:0) (periplasm), EC 3.1.1.4
   H2O + 1,2-dioctadecanoyl-sn-glycerol 3-phosphate → 1-octadecanoyl-sn-glycerol 3-phosphate + H+ + Octadecanoate (n-C18:0)  (periplasm)
   Genes: BWG_RS19320

191. Lysophospholipase L1 (2-acylglycerophosphotidate, n-C18:0) (periplasm), EC 3.1.1.5
   1-octadecanoyl-sn-glycerol 3-phosphate + H2O → Glycerol 3-phosphate + H+ + Octadecanoate (n-C18:0)  (periplasm)
   Genes: BWG_RS02080

192. Phosphatidate phosphatase (periplasmic, n-C18:0)
   H2O + 1,2-dioctadecanoyl-sn-glycerol 3-phosphate → 1,2-Diacyl-sn-glycerol (dioctadecanoyl, n-C18:0) + Phosphate  (periplasm)
   Genes: BWG_RS06135

193. Phospholipase A1 (phosphatidylglycerol, n-C18:0) (periplasm)
   H2O + Phosphatidylglycerol (dioctadecanoyl, n-C18:0) → 2-Acyl-sn-glycero-3-phosphoglycerol (n-C18:0) + H+ + Octadecanoate (n-C18:0)  (periplasm)
   Genes: BWG_RS19320

194. Phospholipase A2 (phosphatidylglycerol, n-C18:0) (periplasm)
   H2O + Phosphatidylglycerol (dioctadecanoyl, n-C18:0) → 1-Acyl-sn-glycero-3-phosphoglycerol (n-C18:0) + H+ + Octadecanoate (n-C18:0)  (periplasm)
   Genes: BWG_RS19320

195. Lysophospholipase L1 (2-acylglycerophosphoglycerol, n-C18:0) (periplasm)
   1-Acyl-sn-glycero-3-phosphoglycerol (n-C18:0) + H2O → Glycerophosphoglycerol + H+ + Octadecanoate (n-C18:0)  (periplasm)
   Genes: BWG_RS02080

196. Cardiolipin synthase (periplasmic, n-C18:1)
   2 Phosphatidylglycerol (dioctadec-11-enoyl, n-C18:1) ⇌ Cardiolipin (tetraoctadec-11-enoyl, n-C18:1) + Glycerol  (periplasm)
   Genes: BWG_RS03635 or BWG_RS05960

197. Cardiolipin hydrolase (periplasm, n-C18:1)
   Cardiolipin (tetraoctadec-11-enoyl, n-C18:1) + H2O → H+ + 1,2-dioctadec-11-enoyl-sn-glycerol 3-phosphate + Phosphatidylglycerol (dioctadec-11-enoyl, n-C18:1)  (periplasm)

198. Phospholipase A1 (phosphatidate, n-C18:1) (periplasm)
   H2O + 1,2-dioctadec-11-enoyl-sn-glycerol 3-phosphate → 2-octadec-11-enoyl-sn-glycerol 3-phosphate + Octadecenoate (n-C18:1)  (periplasm)
   Genes: BWG_RS19320

199. Phospholipase A2 (phosphatidate, n-C18:1) (periplasm)
   H2O + 1,2-dioctadec-11-enoyl-sn-glycerol 3-phosphate → 1-octadec-11-enoyl-sn-glycerol 3-phosphate + H+ + Octadecenoate (n-C18:1)  (periplasm)
   Genes: BWG_RS19320

200. Lysophospholipase L1 (2-acylglycerophosphotidate, n-C18:1) (periplasm)
   1-octadec-11-enoyl-sn-glycerol 3-phosphate + H2O → Glycerol 3-phosphate + H+ + Octadecenoate (n-C18:1)  (periplasm)
   Genes: BWG_RS02080

201. Phosphatidate phosphatase (periplasmic, n-C18:1)
   H2O + 1,2-dioctadec-11-enoyl-sn-glycerol 3-phosphate → 1,2-Diacyl-sn-glycerol (dioctadec-11-enoyl, n-C18:1) + Phosphate  (periplasm)
   Genes: BWG_RS06135

202. Phospholipase A1 (phosphatidylglycerol, n-C18:1) (periplasm)
   H2O + Phosphatidylglycerol (dioctadec-11-enoyl, n-C18:1) → 2-Acyl-sn-glycero-3-phosphoglycerol (n-C18:1) + H+ + Octadecenoate (n-C18:1)  (periplasm)
   Genes: BWG_RS19320

203. Phospholipase A2 (phosphatidylglycerol, n-C18:1) (periplasm)
   H2O + Phosphatidylglycerol (dioctadec-11-enoyl, n-C18:1) → 1-Acyl-sn-glycero-3-phosphoglycerol (n-C18:1) + H+ + Octadecenoate (n-C18:1)  (periplasm)
   Genes: BWG_RS19320

204. Lysophospholipase L1 (2-acylglycerophosphoglycerol, n-C18:1) (periplasm)
   1-Acyl-sn-glycero-3-phosphoglycerol (n-C18:1) + H2O → Glycerophosphoglycerol + H+ + Octadecenoate (n-C18:1)  (periplasm)
   Genes: BWG_RS02080

205. Phosphatidylglycerol phosphate phosphatase (periplasm, n-C14:1)
   H2O + Phosphatidylglycerophosphate (ditetradec-7-enoyl, n-C14:1) → Phosphatidylglycerol (ditetradec-7-enoyl, n-C14:1) + Phosphate  (periplasm)
   Genes: BWG_RS01695 or BWG_RS06135

206. Phosphatidylglycerol phosphate phosphatase (periplasm, n-C16:1), EC 3.1.3.27
   H2O + Phosphatidylglycerophosphate (dihexadec-9-enoyl, n-C16:1) → Phosphatidylglycerol (dihexadec-9-enoyl, n-C16:1) + Phosphate  (periplasm)
   Genes: BWG_RS01695 or BWG_RS06135

207. Phosphatidylglycerol phosphate phosphatase (periplasm, n-C18:0), EC 3.1.3.27
   H2O + Phosphatidylglycerophosphate (dioctadecanoyl, n-C18:0) → Phosphatidylglycerol (dioctadecanoyl, n-C18:0) + Phosphate  (periplasm)
   Genes: BWG_RS01695 or BWG_RS06135

208. Phosphatidylglycerol phosphate phosphatase (periplasm, n-C18:1), EC 3.1.3.27
   H2O + Phosphatidylglycerophosphate (dioctadec-11-enoyl, n-C18:1) → Phosphatidylglycerol (dioctadec-11-enoyl, n-C18:1) + Phosphate  (periplasm)
   Genes: BWG_RS01695 or BWG_RS06135

209. Phosphatidylglycerol phosphate phosphatase (periplasm, n-C14:0), EC 3.1.3.27
   H2O + Phosphatidylglycerophosphate (didodecanoyl, n-C12:0) → Phosphatidylglycerol (didodecanoyl, n-C12:0) + Phosphate  (periplasm)
   Genes: BWG_RS01695 or BWG_RS06135

210. Phosphatidylglycerol phosphate phosphatase (periplasm, n-C14:0)
   H2O + Phosphatidylglycerophosphate (ditetradecanoyl, n-C14:0) → Phosphatidylglycerol (ditetradecanoyl, n-C14:0) + Phosphate  (periplasm)
   Genes: BWG_RS01695 or BWG_RS06135

211. Phospholipase A1 (phosphatidylethanolamine, n-C12:0) (periplasm)
   H2O + Phosphatidylethanolamine (didodecanoyl, n-C12:0) → 2-Acyl-sn-glycero-3-phosphoethanolamine (n-C12:0) + Dodecanoate (n-C12:0) + H+  (periplasm)
   Genes: BWG_RS19320

212. Phospholipase A2 (phosphatidylethanolamine, n-C12:0) (periplasm)
   H2O + Phosphatidylethanolamine (didodecanoyl, n-C12:0) → 1-Acyl-sn-glycero-3-phosphoethanolamine (n-C12:0) + Dodecanoate (n-C12:0) + H+  (periplasm)
   Genes: BWG_RS19320

213. Lysophospholipase L1 (2-acylglycerophosphoethanolamine, n-C12:0) (periplasm)
   1-Acyl-sn-glycero-3-phosphoethanolamine (n-C12:0) + H2O → Dodecanoate (n-C12:0) + Sn-Glycero-3-phosphoethanolamine + H+  (periplasm)
   Genes: BWG_RS02080

214. Glycerophosphodiester phosphodiesterase (Glycerophosphoethanolamine), EC 3.1.4.46, 3.1.4.2
   Sn-Glycero-3-phosphoethanolamine + H2O → Ethanolamine + Glycerol 3-phosphate + H+  (periplasm)
   Genes: BWG_RS11130

215. Phospholipase A2 (phosphatidylethanolamine, n-C14:0) (periplasm)
   H2O + Phosphatidylethanolamine (ditetradecanoyl, n-C14:0) → 1-Acyl-sn-glycero-3-phosphoethanolamine (n-C14:0) + H+ + Tetradecanoate (n-C14:0)  (periplasm)
   Genes: BWG_RS19320

216. Lysophospholipase L1 (2-acylglycerophosphoethanolamine, n-C14:0) (periplasm)
   1-Acyl-sn-glycero-3-phosphoethanolamine (n-C14:0) + H2O → Sn-Glycero-3-phosphoethanolamine + H+ + Tetradecanoate (n-C14:0)  (periplasm)
   Genes: BWG_RS02080

217. Phospholipase A2 (phosphatidylethanolamine, n-C14:1) (periplasm)
   H2O + Phosphatidylethanolamine (ditetradec-7-enoyl, n-C14:1) → 1-Acyl-sn-glycero-3-phosphoethanolamine (n-C14:1) + H+ + Tetradecenoate (n-C14:1)  (periplasm)
   Genes: BWG_RS19320

218. Lysophospholipase L1 (2-acylglycerophosphoethanolamine, n-C14:1) (periplasm)
   1-Acyl-sn-glycero-3-phosphoethanolamine (n-C14:1) + H2O → Sn-Glycero-3-phosphoethanolamine + H+ + Tetradecenoate (n-C14:1)  (periplasm)
   Genes: BWG_RS02080

219. Phospholipase A2 (phosphatidylethanolamine, n-C16:0) (periplasm)
   H2O + Phosphatidylethanolamine (dihexadecanoyl, n-C16:0) → 1-Acyl-sn-glycero-3-phosphoethanolamine (n-C16:0) + H+ + Hexadecanoate (n-C16:0)  (periplasm)
   Genes: BWG_RS19320

220. Lysophospholipase L1 (2-acylglycerophosphoethanolamine, n-C16:0) (periplasm)
   1-Acyl-sn-glycero-3-phosphoethanolamine (n-C16:0) + H2O → Sn-Glycero-3-phosphoethanolamine + H+ + Hexadecanoate (n-C16:0)  (periplasm)
   Genes: BWG_RS02080

221. Phospholipase A2 (phosphatidylethanolamine, n-C16:1) (periplasm)
   H2O + Phosphatidylethanolamine (dihexadec-9enoyl, n-C16:1) → 1-Acyl-sn-glycero-3-phosphoethanolamine (n-C16:1) + H+ + Hexadecenoate (n-C16:1)  (periplasm)
   Genes: BWG_RS19320

222. Lysophospholipase L1 (2-acylglycerophosphoethanolamine, n-C16:1) (periplasm)
   1-Acyl-sn-glycero-3-phosphoethanolamine (n-C16:1) + H2O → Sn-Glycero-3-phosphoethanolamine + H+ + Hexadecenoate (n-C16:1)  (periplasm)
   Genes: BWG_RS02080

223. Phospholipase A2 (phosphatidylethanolamine, n-C18:0) (periplasm)
   H2O + Phosphatidylethanolamine (dioctadecanoyl, n-C18:0) → 1-Acyl-sn-glycero-3-phosphoethanolamine (n-C18:0) + H+ + Octadecanoate (n-C18:0)  (periplasm)
   Genes: BWG_RS19320

224. Lysophospholipase L1 (2-acylglycerophosphoethanolamine, n-C18:0) (periplasm)
   1-Acyl-sn-glycero-3-phosphoethanolamine (n-C18:0) + H2O → Sn-Glycero-3-phosphoethanolamine + H+ + Octadecanoate (n-C18:0)  (periplasm)
   Genes: BWG_RS02080

225. Phospholipase A2 (phosphatidylethanolamine, n-C18:1) (periplasm)
   H2O + Phosphatidylethanolamine (dioctadec-11-enoyl, n-C18:1) → 1-Acyl-sn-glycero-3-phosphoethanolamine (n-C18:1) + H+ + Octadecenoate (n-C18:1)  (periplasm)
   Genes: BWG_RS19320

226. Lysophospholipase L1 (2-acylglycerophosphoethanolamine, n-C18:1) (periplasm)
   1-Acyl-sn-glycero-3-phosphoethanolamine (n-C18:1) + H2O → Sn-Glycero-3-phosphoethanolamine + H+ + Octadecenoate (n-C18:1)  (periplasm)
   Genes: BWG_RS02080

227. Lysophospholipase L2 (2-acylglycerophosphoethanolamine, n-C12:0)
   2-Acyl-sn-glycero-3-phosphoethanolamine (n-C12:0) + H2O → Dodecanoate (n-C12:0) + Sn-Glycero-3-phosphoethanolamine + H+  (cytosol)
   Genes: BWG_RS19340

228. Lysophospholipase L2 (2-acylglycerophosphoethanolamine, n-C14:0)
   2-Acyl-sn-glycero-3-phosphoethanolamine (n-C14:0) + H2O → Sn-Glycero-3-phosphoethanolamine + H+ + Tetradecanoate (n-C14:0)  (cytosol)
   Genes: BWG_RS19340

229. Lysophospholipase L2 (2-acylglycerophosphoethanolamine, n-C14:1)
   2-Acyl-sn-glycero-3-phosphoethanolamine (n-C14:1) + H2O → Sn-Glycero-3-phosphoethanolamine + H+ + Tetradecenoate (n-C14:1)  (cytosol)
   Genes: BWG_RS19340

230. Lysophospholipase L2 (2-acylglycerophosphoethanolamine, n-C16:0), EC 3.1.1.5
   2-Acyl-sn-glycero-3-phosphoethanolamine (n-C16:0) + H2O → Sn-Glycero-3-phosphoethanolamine + H+ + Hexadecanoate (n-C16:0)  (cytosol)
   Genes: BWG_RS19340

231. Lysophospholipase L2 (2-acylglycerophosphoethanolamine, n-C16:1)
   2-Acyl-sn-glycero-3-phosphoethanolamine (n-C16:1) + H2O → Sn-Glycero-3-phosphoethanolamine + H+ + Hexadecenoate (n-C16:1)  (cytosol)
   Genes: BWG_RS19340

232. Lysophospholipase L2 (2-acylglycerophosphoethanolamine, n-C18:0), EC 3.1.1.5
   2-Acyl-sn-glycero-3-phosphoethanolamine (n-C18:0) + H2O → Sn-Glycero-3-phosphoethanolamine + H+ + Octadecanoate (n-C18:0)  (cytosol)
   Genes: BWG_RS19340

233. Lysophospholipase L2 (2-acylglycerophosphoethanolamine, n-C18:1)
   2-Acyl-sn-glycero-3-phosphoethanolamine (n-C18:1) + H2O → Sn-Glycero-3-phosphoethanolamine + H+ + Octadecenoate (n-C18:1)  (cytosol)
   Genes: BWG_RS19340

234. Lysophospholipase L2 (2-acylglycerophosphoglycerol, n-C12:0)
   2-Acyl-sn-glycero-3-phosphoglycerol (n-C12:0) + H2O → Dodecanoate (n-C12:0) + Glycerophosphoglycerol + H+  (cytosol)
   Genes: BWG_RS19340

235. Lysophospholipase L2 (2-acylglycerophosphoglycerol, n-C14:0)
   2-Acyl-sn-glycero-3-phosphoglycerol (n-C14:0) + H2O → Glycerophosphoglycerol + H+ + Tetradecanoate (n-C14:0)  (cytosol)
   Genes: BWG_RS19340

236. Lysophospholipase L2 (2-acylglycerophosphoglycerol, n-C14:1)
   2-Acyl-sn-glycero-3-phosphoglycerol (n-C14:1) + H2O → Glycerophosphoglycerol + H+ + Tetradecenoate (n-C14:1)  (cytosol)
   Genes: BWG_RS19340

237. Lysophospholipase L2 (2-acylglycerophosphoglycerol, n-C16:0)
   2-Acyl-sn-glycero-3-phosphoglycerol (n-C16:0) + H2O → Glycerophosphoglycerol + H+ + Hexadecanoate (n-C16:0)  (cytosol)
   Genes: BWG_RS19340

238. Lysophospholipase L2 (2-acylglycerophosphoglycerol, n-C16:1)
   2-Acyl-sn-glycero-3-phosphoglycerol (n-C16:1) + H2O → Glycerophosphoglycerol + H+ + Hexadecenoate (n-C16:1)  (cytosol)
   Genes: BWG_RS19340

239. Lysophospholipase L2 (2-acylglycerophosphoglycerol, n-C18:0)
   2-Acyl-sn-glycero-3-phosphoglycerol (n-C18:0) + H2O → Glycerophosphoglycerol + H+ + Octadecanoate (n-C18:0)  (cytosol)
   Genes: BWG_RS19340

240. Lysophospholipase L2 (2-acylglycerophosphoglycerol, n-C18:1)
   2-Acyl-sn-glycero-3-phosphoglycerol (n-C18:1) + H2O → Glycerophosphoglycerol + H+ + Octadecenoate (n-C18:1)  (cytosol)
   Genes: BWG_RS19340

241. Phospholipase A1 (phosphatidylethanolamine, n-C14:0) (periplasm)
   H2O + Phosphatidylethanolamine (ditetradecanoyl, n-C14:0) → 2-Acyl-sn-glycero-3-phosphoethanolamine (n-C14:0) + H+ + Tetradecanoate (n-C14:0)  (periplasm)
   Genes: BWG_RS19320

242. Phospholipase A1 (phosphatidylethanolamine, n-C14:1) (periplasm)
   H2O + Phosphatidylethanolamine (ditetradec-7-enoyl, n-C14:1) → 2-Acyl-sn-glycero-3-phosphoethanolamine (n-C14:1) + H+ + Tetradecenoate (n-C14:1)  (periplasm)
   Genes: BWG_RS19320

243. Phospholipase A1 (phosphatidylethanolamine, n-C16:0) (periplasm), EC 3.1.1.32
   H2O + Phosphatidylethanolamine (dihexadecanoyl, n-C16:0) → 2-Acyl-sn-glycero-3-phosphoethanolamine (n-C16:0) + H+ + Hexadecanoate (n-C16:0)  (periplasm)
   Genes: BWG_RS19320

244. Phospholipase A1 (phosphatidylethanolamine, n-C16:1) (periplasm)
   H2O + Phosphatidylethanolamine (dihexadec-9enoyl, n-C16:1) → 2-Acyl-sn-glycero-3-phosphoethanolamine (n-C16:1) + H+ + Hexadecenoate (n-C16:1)  (periplasm)
   Genes: BWG_RS19320

245. Phospholipase A1 (phosphatidylethanolamine, n-C18:0) (periplasm), EC 3.1.1.32
   H2O + Phosphatidylethanolamine (dioctadecanoyl, n-C18:0) → 2-Acyl-sn-glycero-3-phosphoethanolamine (n-C18:0) + H+ + Octadecanoate (n-C18:0)  (periplasm)
   Genes: BWG_RS19320

246. Phospholipase A1 (phosphatidylethanolamine, n-C18:1) (periplasm)
   H2O + Phosphatidylethanolamine (dioctadec-11-enoyl, n-C18:1) → 2-Acyl-sn-glycero-3-phosphoethanolamine (n-C18:1) + H+ + Octadecenoate (n-C18:1)  (periplasm)
   Genes: BWG_RS19320